# tRNA containing N2-methylguanine
KEGG compound C04158

Properties
- Formula: C11H16N5O8P(C5H8O6PR)n(C5H8O6PR)n

Reactions
- S-Adenosyl-L-methionine + tRNA guanine <=> S-Adenosyl-L-homocysteine + tRNA containing N2-methylguanine (R00598)

Comment
- Generic compound in reaction hierarchy

Cross-references
- PubChem: 6842
